Text mining of the figure suggests these Homo sapiens genes: EGF, HGF, GAB1, GRB2, SRC, MTOR, TF

Caption: Schematic diagram illustrating how ɑ‐LA, via regulation of Grb2 expression, modulates different signalling pathways that participate in proliferation‐related stress responses. Growth factors (EGF/HGF) in the extracellular matrix bind to RTKs on the plasma membrane and subsequently phosphorylate the docking site and recruit effector molecules [Grb2, Grb2‐associated‐binding protein 1 (Gab 1), SRC homology 2 domain‐containing phosphatase 2 (SHP2), Son of Sevenless (Sos) and sarcoma non‐receptor tyrosine kinase (SRC)]. ɑ‐LA, by down‐regulating Grb2 expression, impairs the phosphorylation of the docking site of effector molecules and then subsequently attenuates the downstream ERK/MAPK pathway and the PI3K‐AKT pathway, leading to decreased ERK1/2 and/or mTOR translocation across the nuclear membrane and/or inhibition of the activation of transcription factors (TFs) and gene expression. The signals affect gene expression and repress cell proliferation and survival, resulting in the arrest of cancer growth and progression.
Paper: Integrated transcriptomic and proteomic analyses reveal ɑ‐lipoic acid‐regulated cell proliferation via Grb2‐mediated signalling in hepatic cancer cells. Lan Yang, et al. J Cell Mol Med. 2018 Jun;22(6):2981-2992. PMC5980154, F6
Pathway figure: Schematic diagram illustrating how ɑ‐LA, via regulation of Grb2 expression, modulates different signalling pathways that participate in proliferation‐related stress responses
